A biochemical reaction

[Equation]
N-Acetyl-D-glucosamine + H2O <=> D-Glucosamine + Acetate

[Compounds]
- H2O (C00001, H2O)
- Acetate (C00033, C2H4O2)
- N-Acetyl-D-glucosamine (C00140, C8H15NO6)
- D-Glucosamine (C00329, C6H13NO5)

[Substrate-product pairs]
- N-Acetyl-D-glucosamine / D-Glucosamine (RC00166)
- Acetate / N-Acetyl-D-glucosamine (RC00300)

[Pathways]
- Amino sugar and nucleotide sugar metabolism (map00520)
- Metabolic pathways (map01100)

The reaction described above: N-acetyl-D-glucosamine amidohydrolase
KEGG reaction R01200

[Enzymes]
- N-acetylglucosamine deacetylase (EC 3.5.1.33)

[Cross-references]
- RHEA: 20596
